MNXR166388: reaction in the MetaNetX namespace

Reaction: reduced [NADPH--hemoprotein reductase] + N-hydroxy-L-phenylalanine + O2 = oxidized [NADPH--hemoprotein reductase] + N,N-dihydroxy-L-phenylalanine + H2O
Not balanced or not checked.

The same reaction in each source database:
- Rhea 24996: N-hydroxy-L-phenylalanine + reduced [NADPH--hemoprotein reductase] + O2 = N,N-dihydroxy-L-phenylalanine + oxidized [NADPH--hemoprotein reductase] + H2O + H(+)
